Metabolic pathways in hepatocarcinogenesis
Role of the Mitochondrial Citrate-malate Shuttle in Hras12V-Induced Hepatocarcinogenesis: A Metabolomics-Based Analysis. Chuanyi Lei, et al. Metabolites. 2020 May;10(5):193. PMC7281175, F2

Schematic representation of the metabolic pathways in hepatocarcinogenesis. An exhaustive analysis of the integrated metabolomic and transcriptomic data identified multiple relevant metabolic pathways for further validation and investigation. (A) Metabolic pathways associated with glycolysis, tricarboxylic acid (TCA) cycle, pentose phosphate pathway (PPP), and lipid biosynthesis. (B) Metabolic pathways associated with cholesterol and bile acid synthesis. (C) Metabolic pathways associated with glutathione. The blue- and red-bordered boxes depict the expression-patterns of metabolomics and transcriptomics data, respectively. The green bordered boxes indicate the expression-patterns of metabolites that were detected directly. The relative expression levels of W (green histogram bar), P (orange histogram bar), and T (red histogram bar) are demonstrated in boxes; the different height of histogram bars indicate expression levels. The asterisk in the upper right corner of DEGs or DEMs indicates that these metabolites or enzymes were validated (detailed information is given in and ). Grey word represents the undetected metabolites in the present study. TG: triglyceride; NADPH: nicotinamide adenine dinucleotide phosphate; GSH: glutathione; ROS: reactive oxygen species. Other abbreviations are the same, as mentioned in .

Automatic matches of the figure's words to Homo sapiens gene names (unchecked): PGD, SUCLA2, ACLY, LSS, ACSL4, TG, DHCR7, MVD, HMGCR, CYP27A1, CYP7B1, BAAT, CYP8B1, HSD3B7, GPX4, GSS, ABAT, ANPEP, G6PD
Automatic matches of the figure's words to Mus musculus gene names (unchecked): Pgd, G6pdx, Fh1, Sucla2, Acly, Lss, Acsl4, Tg, Dhcr7, Mvd, Hmgcr, Cyp27a1, Cyp7b1, Baat, Cyp8b1, Hsd3b7, Gpx4, Gss, Abat, Anpep
